Organism: Vibrio cholerae serotype O1 (strain M66-2)

Sub-pathway: L-isoleucine from 2-oxobutanoate
Step 2 of 4: Ketol-acid reductoisomerase (NADP(+)), gene ilvC (VCM66_0161), UniProt C3LQ01, EC 1.1.1.86
  (2R)-2,3-dihydroxy-3-methylbutanoate + NADP(+) = (2S)-2-acetolactate + NADPH + H(+) [RHEA:22068]
  (2R,3R)-2,3-dihydroxy-3-methylpentanoate + NADP(+) = (S)-2-ethyl-2-hydroxy-3-oxobutanoate + NADPH + H(+) [RHEA:13493]
  Cofactors: Mg(2+)
  Function: Involved in the biosynthesis of branched-chain amino acids (BCAA). Catalyzes an alkyl-migration followed by a ketol-acid reduction of (S)-2-acetolactate (S2AL) to yield (R)-2,3-dihydroxy-isovalerate. In the isomerase reaction, S2AL is rearranged via a Mg-dependent methyl migration to produce 3-hydroxy-3-methyl-2-ketobutyrate (HMKB). In the reductase reaction, this 2-ketoacid undergoes a metal-dependent reduction by NADPH to yield (R)-2,3-dihydroxy-isovalerate.
  Evidence for the pathway: by sequence model
Step 3 of 4: Dihydroxy-acid dehydratase, gene ilvD (VCM66_0028), UniProt C3LPA1, EC 4.2.1.9
  (2R)-2,3-dihydroxy-3-methylbutanoate => 3-methyl-2-oxobutanoate + H2O [RHEA:24809]
  (2R,3R)-2,3-dihydroxy-3-methylpentanoate => (S)-3-methyl-2-oxopentanoate + H2O [RHEA:27694]
  Cofactors: [2Fe-2S] cluster, Mg(2+)
  Evidence for the pathway: by sequence model

Pathway: L-isoleucine biosynthesis (amino-acid biosynthesis) in Vibrio cholerae serotype O1 (strain M66-2).
